RHEA:88135: (2R)-pentan-2-ol + NAD(+) = pentan-2-one + NADH + H(+)

Participants:
- (2R)-pentan-2-ol [(R)-pentan-2-ol]: CHEBI:747902; formula C5H12O, charge 0
- NAD(+) [NAD(1−)]: CHEBI:57540; formula C21H26N7O14P2, charge -1; SMILES NC(=O)c1ccc[n+]([C@@H]2O[C@H](COP(=O)([O-])OP(=O)([O-])OC[C@H]3O[C@@H](n4cnc5c(N)ncnc54)[C@H](O)[C@@H]3O)[C@@H](O)[C@H]2O)c1
- pentan-2-one: CHEBI:16472; formula C5H10O, charge 0; SMILES CCCC(C)=O
- NADH [NADH(2−)]: CHEBI:57945; formula C21H27N7O14P2, charge -2; SMILES NC(=O)C1=CN([C@@H]2O[C@H](COP(=O)([O-])OP(=O)([O-])OC[C@H]3O[C@@H](n4cnc5c(N)ncnc54)[C@H](O)[C@@H]3O)[C@@H](O)[C@H]2O)C=CC1
- H(+) [hydron]: CHEBI:15378; formula H, charge 1; SMILES [H+]
Status: approved, chemically balanced.
Specific form of: a secondary alcohol + NAD(+) = a ketone + NADH + H(+) (RHEA:10740)

Literature: PMID:2738060
